# Ibuprofen Action Pathway (SMP0000086, PW000131)

Organism: Homo sapiens
Category: Metabolite Pathway / Drug Action

## Reactions and transport
1. Transport: Ibuprofen [Extracellular Space] => Ibuprofen [Cytoplasm]; transporter: Solute carrier family 22 member 8 (SLC22A8), Solute carrier family 22 member 6 (SLC22A6)
2. Uridine diphosphate glucuronic acid + Ibuprofen => Ibuprofen glucuronide + Uridine 5'-diphosphate; enzyme: UDP-glucuronosyltransferase 2B7 (UGT2B7), UDP-glucuronosyltransferase 1-1 (SDF2L1, PDIA6, HSP90B1, PDIA4, DNAJB11, UGT1A1, HSPA5, HYOU1, PDIA2, PPIB, ERP29), UDP-glucuronosyltransferase 2B4 (UGT2B4), UDP-glucuronosyltransferase 1-9 (UGT1A9), UDP-glucuronosyltransferase 1-3 (UGT1A3), UDP-glucuronosyltransferase 1-10 (UGT1A10); EC 2.4.1.17; in Endoplasmic Reticulum Membrane
3. Oxygen + Ibuprofen + NADPH + Hydrogen Ion => Water + 2-Hydroxyibuprofen + NADP; enzyme: Cytochrome P450 2C8 (CYP2C8), Cytochrome P450 3A4 (CYP3A4), Cytochrome P450 2C9 (CYP2C9), Cytochrome P450 2C19 (CYP2C19); in Endoplasmic Reticulum Membrane
4. Oxygen + Ibuprofen + NADPH + Hydrogen Ion => Water + 3-Hydroxyibuprofen + NADP; enzyme: Cytochrome P450 2C9 (CYP2C9), Cytochrome P450 2C8 (CYP2C8), Cytochrome P450 2C19 (CYP2C19); in Endoplasmic Reticulum Membrane
5. Water + Oxygen + 3-Hydroxyibuprofen => Hydrogen peroxide + Carboxy-ibuprofen; enzyme: Cytochrome P450 2C9 (CYP2C9); in Endoplasmic Reticulum Membrane
6. Ibuprofen => 1-Hydroxyibuprofen
7. PC(14:0/20:4(5Z,8Z,11Z,14Z)) + Water <=> LysoPC(14:0/0:0) + Arachidonic acid; enzyme: Cytosolic phospholipase A2 beta (PLA2G4B); EC 3.1.1.4; in Cytoplasm
8. Arachidonic acid + Oxygen + NADPH => Water + NADP + 20-Hydroxyeicosatetraenoic acid; enzyme: Leukotriene-B(4) omega-hydroxylase 2 (CYP4F3); in Endoplasmic Reticulum
9. Oxygen + Arachidonic acid => 12(S)-HPETE; enzyme: Arachidonate 12-lipoxygenase, 12S-type (ALOX12); in Cytoplasm
10. 12(S)-HPETE => 12(S)-HETE; spontaneous; in Endoplasmic Reticulum
11. 12(S)-HPETE => 12-KETE; spontaneous; in Endoplasmic Reticulum
12. Oxygen + Arachidonic acid => 15(S)-HPETE; enzyme: Arachidonate 15-lipoxygenase (ALOX15); in Cytoplasm
13. 15(S)-HPETE => 5,6-Epoxytetraene; spontaneous; in Endoplasmic Reticulum
14. 5,6-Epoxytetraene => Leukotriene A4; spontaneous; in Endoplasmic Reticulum
15. Water + Leukotriene A4 => Leukotriene B4; enzyme: Leukotriene A-4 hydrolase (LTA4H); EC 3.3.2.6; in Cytoplasm
16. Oxygen + NADPH + Leukotriene B4 => Water + 20-Hydroxy-leukotriene B4 + NADP; enzyme: Leukotriene-B(4) omega-hydroxylase 1 (CYP4F2); in Endoplasmic Reticulum Membrane
17. 20-Hydroxy-leukotriene B4 => 20-Carboxy-leukotriene B4; spontaneous; in Endoplasmic Reticulum
18. Leukotriene B4 => 12-Keto-leukotriene B4; spontaneous; in Endoplasmic Reticulum Membrane
19. Leukotriene A4 + Glutathione => Leukotriene C4; enzyme: Leukotriene C4 synthase (LTC4S); EC 4.4.1.20; in Endoplasmic Reticulum Membrane
20. Water + Leukotriene C4 => Leukotriene D4 + L-Glutamic acid; enzyme: Gamma-glutamyltranspeptidase 1 (GGT1); in Cytoplasm
21. 15(S)-HPETE + 2 Glutathione => Water + Oxidized glutathione + 15(S)-HETE; enzyme: Glutathione peroxidase 1 (GPX1); EC 1.11.1.9; in Cytoplasm
22. 15(S)-HPETE + Oxygen => Water + 15H-11,12-EETA; enzyme: Cytochrome P450 2C8 (CYP2C8); EC 1.14.14.1; in Endoplasmic Reticulum Membrane
23. Oxygen + 15H-11,12-EETA => Water + 11,12,15-THETA; enzyme: Cytochrome P450 2C8 (CYP2C8); EC 1.14.14.1; in Endoplasmic Reticulum Membrane
24. 15(S)-HPETE + Oxygen => Water + 11H-14,15-EETA; enzyme: Cytochrome P450 2C8 (CYP2C8); EC 1.14.14.1; in Endoplasmic Reticulum Membrane
25. Oxygen + 11H-14,15-EETA => Water + 11,14,15-THETA; enzyme: Cytochrome P450 2C8 (CYP2C8); EC 1.14.14.1; in Endoplasmic Reticulum Membrane
26. Oxygen + Arachidonic acid => 8(S)-HPETE; enzyme: Arachidonate 15-lipoxygenase B (ALOX15B); in Cytoplasm
27. 8(S)-HPETE => 8-HETE; spontaneous; in Endoplasmic Reticulum
28. Arachidonic acid + Oxygen => Water + 20-Hydroxyeicosatetraenoic acid; enzyme: Cytochrome P450 4F8 (CYP4F8) in Endoplasmic Reticulum, Cytochrome P450 2U1 (CYP2U1), Cytochrome P450 4A11 (CYP4A11); EC 1.14.15.3; in Endoplasmic Reticulum Membrane
29. Arachidonic acid => 8-Isoprostane; spontaneous; in Endoplasmic Reticulum
30. 8-Isoprostane => 2,3-Dinor-8iso prostaglandin F1α; spontaneous; in Endoplasmic Reticulum
31. 8-Isoprostane => 2,3-Dinor-8iso prostaglandin F2α; spontaneous; in Endoplasmic Reticulum
32. Oxygen + Arachidonic acid => Water + 5,6-Epoxy-8,11,14-eicosatrienoic acid; enzyme: Cytochrome P450 2B6 (CYP2B6); EC 1.14.13.-; in Endoplasmic Reticulum Membrane
33. Water + 5,6-Epoxy-8,11,14-eicosatrienoic acid => 5,6-DHET; enzyme: Epoxide hydratase 2 (EPHX2); in Cytoplasm
34. Oxygen + Arachidonic acid => Water + 8,9-Epoxyeicosatrienoic acid; enzyme: Cytochrome P450 2B6 (CYP2B6); EC 1.14.13.-; in Endoplasmic Reticulum Membrane
35. Water + 8,9-Epoxyeicosatrienoic acid => 8,9-DiHETrE; enzyme: Epoxide hydratase 2 (EPHX2); in Cytoplasm
36. Oxygen + Arachidonic acid => Water + 5-HPETE; enzyme: Arachidonate 5-lipoxygenase (ALOX5); EC 1.13.11.34; in Cytoplasm
37. 5-HPETE + 2 Glutathione => 5-HETE + Water + Oxidized glutathione; enzyme: Glutathione peroxidase 1 (GPX1); EC 1.11.1.9; in Cytoplasm
38. 5-HETE => 5-KETE; spontaneous; in Endoplasmic Reticulum
39. Oxygen + 5-HPETE => Water + Leukotriene A4; enzyme: Arachidonate 5-lipoxygenase (ALOX5); EC 1.13.11.34; in Cytoplasm
40. Oxygen + Arachidonic acid => 19(S)-HETE + Water; enzyme: Cytochrome P450 2U1 (CYP2U1), Cytochrome P450 2J2 (CYP2J2), Cytochrome P450 2E1 (CYP2E1); in Endoplasmic Reticulum Membrane
41. Oxygen + Arachidonic acid => 12(R)-HPETE; enzyme: Arachidonate 12-lipoxygenase, 12R-type (ALOX12B); EC 1.13.11.-; in Endoplasmic Reticulum Membrane
42. 12(R)-HPETE => 12(R)-HETE; spontaneous; in Endoplasmic Reticulum
43. Oxygen + Arachidonic acid => Water + 11,12-Epoxyeicosatrienoic acid; enzyme: Cytochrome P450 2B6 (CYP2B6); EC 1.14.13.-; in Endoplasmic Reticulum Membrane
44. 11,12-Epoxyeicosatrienoic acid + Water => 11,12-DiHETrE; enzyme: Epoxide hydratase 2 (EPHX2); in Cytoplasm
45. Oxygen + Arachidonic acid => Water + 16(R)-HETE; enzyme: Cytochrome P450 2C8 (CYP2C8); EC 1.14.14.1; in Endoplasmic Reticulum Membrane
46. Oxygen + Arachidonic acid => Water + 14,15-Epoxy-5,8,11-eicosatrienoic acid; enzyme: Cytochrome P450 2B6 (CYP2B6); EC 1.14.13.-; in Endoplasmic Reticulum Membrane
47. 14,15-Epoxy-5,8,11-eicosatrienoic acid + Water => 14,15-DiHETrE; enzyme: Epoxide hydratase 2 (EPHX2); in Cytoplasm
48. 2 Oxygen + Arachidonic acid => Prostaglandin G2; enzyme: Prostaglandin G/H synthase 2 (PTGS2), Prostaglandin G/H synthase 1 (PTGS1); EC 1.14.99.1; in Endoplasmic Reticulum Membrane
49. Prostaglandin G2 => Water + Prostaglandin H2; enzyme: Prostaglandin G/H synthase 2 (PTGS2), Prostaglandin G/H synthase 1 (PTGS1); EC 1.14.99.1; in Endoplasmic Reticulum Membrane
50. Prostaglandin H2 => Thromboxane A2; enzyme: Thromboxane-A synthase (TBXAS1); EC 5.3.99.5; in Endoplasmic Reticulum Membrane
51. Thromboxane A2 => Thromboxane B2; spontaneous; in Endoplasmic Reticulum
52. Thromboxane B2 => 11-Dehydro-thromboxane B2; spontaneous; in Endoplasmic Reticulum
53. Prostaglandin H2 => Prostaglandin I2; enzyme: Prostacyclin synthase (PTGIS); EC 5.3.99.4; in Endoplasmic Reticulum Membrane
54. Prostaglandin I2 => 6-Keto-prostaglandin F1a; spontaneous; in Endoplasmic Reticulum
55. 6-Keto-prostaglandin F1a => 6-Ketoprostaglandin E1; spontaneous; in Endoplasmic Reticulum
56. Prostaglandin H2 => Prostaglandin E2; enzyme: Prostaglandin E synthase (PTGES); EC 5.3.99.3; in Endoplasmic Reticulum Membrane
57. Prostaglandin E2 + NADPH => Prostaglandin F2a + NADP; enzyme: Carbonyl reductase [NADPH] 1 (CBR1); in Cytoplasm
58. Prostaglandin E2 => Prostaglandin A2; spontaneous; in Endoplasmic Reticulum
59. Prostaglandin A2 => Prostaglandin-c2; spontaneous; in Endoplasmic Reticulum
60. Prostaglandin-c2 => Prostaglandin B2; spontaneous; in Endoplasmic Reticulum
61. Prostaglandin H2 => Prostaglandin D2; enzyme: Prostaglandin-H2 D-isomerase (PTGDS); EC 5.3.99.2; in Cytoplasm
62. Prostaglandin D2 => Prostaglandin J2; spontaneous; in Endoplasmic Reticulum
63. Prostaglandin J2 => δ-12-Prostaglandin J2; spontaneous; in Endoplasmic Reticulum
64. δ-12-Prostaglandin J2 => 15-Deoxy-d-12,14-PGJ2; spontaneous; in Endoplasmic Reticulum
65. Prostaglandin D2 + NADPH => 11-Epi-PGF2a + NADP; enzyme: Aldo-keto reductase family 1 member C3 (AKR1C3); in Cytoplasm
66. Prostaglandin H2 => Prostaglandin F2a; enzyme: Prostamide/prostaglandin F synthase (PRXL2B); EC 1.11.1.20; in Cytoplasm

## Regulation
Inhibition (-): Prostaglandin G/H synthase 2 (PTGS2) [Endoplasmic Reticulum]; Ibuprofen inhibition of Prostaglandin G/H synthase 2; Ibuprofen [Cytosol]
Inhibition (-): Ibuprofen inhibition of Prostaglandin G/H synthase 1; Ibuprofen [Cytosol]; Prostaglandin G/H synthase 1 (PTGS1) [Endoplasmic Reticulum]

## Linked pathways
Ibuprofen inhibition of Prostaglandin G/H synthase 2; Ibuprofen inhibition of Prostaglandin G/H synthase 1

## Proteins
Cytochrome P450 4A11 (CYP4A11, Q02928); Aldo-keto reductase family 1 member C3 (AKR1C3, P42330); Leukotriene C4 synthase (LTC4S, Q16873); Glutathione peroxidase 1 (GPX1, P07203); Cytochrome P450 2U1 (CYP2U1, Q7Z449); Cytochrome P450 2E1 (CYP2E1, P05181); Solute carrier family 22 member 8 (SLC22A8, Q8TCC7); Cytochrome P450 2B6 (CYP2B6, P20813); Cytochrome P450 4F8 (CYP4F8, P98187); Cytochrome P450 2J2 (CYP2J2, P51589); Cytochrome P450 2C8 (CYP2C8, P10632); Prostaglandin-H2 D-isomerase (PTGDS, P41222); Thromboxane-A synthase (TBXAS1, P24557); Solute carrier family 22 member 6 (SLC22A6, Q4U2R8); Peptidyl-prolyl cis-trans isomerase B (PPIB, P23284); Prostaglandin E synthase (PTGES, O14684); Carbonyl reductase [NADPH] 1 (CBR1, P16152); Cytosolic phospholipase A2 beta (PLA2G4B, P0C869); Prostacyclin synthase (PTGIS, Q16647); UDP-glucuronosyltransferase 1-3 (UGT1A3, P35503); UDP-glucuronosyltransferase 1-10 (UGT1A10, Q9HAW8); UDP-glucuronosyltransferase 1-9 (UGT1A9, O60656); UDP-glucuronosyltransferase 1-1 (UGT1A1, P22309); UDP-glucuronosyltransferase 2B7 (UGT2B7, P16662); Bifunctional epoxide hydrolase 2 (EPHX2, P34913); UDP-glucuronosyltransferase 2B4 (UGT2B4, P06133); Gamma-glutamyltranspeptidase 1 (GGT1, P19440); Cytochrome P450 3A4 (CYP3A4, P08684); Leukotriene-B(4) omega-hydroxylase 2 (CYP4F3, Q08477); Leukotriene-B(4) omega-hydroxylase 1 (CYP4F2, P78329); Leukotriene A-4 hydrolase (LTA4H, P09960); Prostamide/prostaglandin F synthase (PRXL2B, Q8TBF2); Cytochrome P450 2C9 (CYP2C9, P11712); Cytochrome P450 2C19 (CYP2C19, P33261); Arachidonate 15-lipoxygenase (ALOX15, P16050); Arachidonate 12-lipoxygenase, 12S-type (ALOX12, P18054); Arachidonate 15-lipoxygenase B (ALOX15B, O15296); Prostaglandin G/H synthase 1 (PTGS1, P23219); Prostaglandin G/H synthase 2 (PTGS2, P35354); Arachidonate 5-lipoxygenase (ALOX5, P09917); DnaJ homolog subfamily B member 11 (DNAJB11, Q9UBS4); HSP90B1 protein (HSP90B1, Q96GW1); Stromal cell-derived factor 2-like protein 1 (SDF2L1, Q9HCN8); Endoplasmic reticulum resident protein 29 (ERP29, P30040); Protein disulfide-isomerase A4 (PDIA4, P13667); Protein disulfide-isomerase A6 (PDIA6, Q15084); HYOU1 protein (HYOU1, Q6IN67); Protein disulfide-isomerase A2 (PDIA2, Q13087); 78 kDa glucose-regulated protein (HSPA5, P11021); Arachidonate 12-lipoxygenase, 12R-type (ALOX12B, O75342)

## Metabolites
1-Hydroxyibuprofen; 11,12,15-THETA; 11,12-DiHETrE; 11,12-Epoxyeicosatrienoic acid; 11,14,15-THETA; 11-Dehydro-thromboxane B2; 11-Epi-PGF2a; 11H-14,15-EETA; 12(R)-HETE; 12(R)-HPETE; 12(S)-HETE; 12(S)-HPETE; 12-KETE; 12-Keto-leukotriene B4; 14,15-DiHETrE; 14,15-Epoxy-5,8,11-eicosatrienoic acid; 15(S)-HETE; 15(S)-HPETE; 15-Deoxy-d-12,14-PGJ2; 15H-11,12-EETA; 16(R)-HETE; 19(S)-HETE; 2,3-Dinor-8iso prostaglandin F1α; 2,3-Dinor-8iso prostaglandin F2α; 2-Hydroxyibuprofen; 20-Carboxy-leukotriene B4; 20-Hydroxy-leukotriene B4; 20-Hydroxyeicosatetraenoic acid; 3-Hydroxyibuprofen; 5,6-DHET; 5,6-Epoxy-8,11,14-eicosatrienoic acid; 5,6-Epoxytetraene; 5-HETE; 5-HPETE; 5-KETE; 6-Keto-prostaglandin F1a; 6-Ketoprostaglandin E1; 8(S)-HPETE; 8,9-DiHETrE; 8,9-Epoxyeicosatrienoic acid; 8-HETE; 8-Isoprostane; Arachidonic acid; Carboxy-ibuprofen; Glutathione; Hydrogen Ion; Hydrogen peroxide; Ibuprofen; Ibuprofen glucuronide; L-Glutamic acid; Leukotriene A4; Leukotriene B4; Leukotriene C4; Leukotriene D4; LysoPC(14:0/0:0); NADP; NADPH; Oxidized glutathione; Oxygen; PC(14:0/20:4(5Z,8Z,11Z,14Z)); Prostaglandin A2; Prostaglandin B2; Prostaglandin D2; Prostaglandin E2; Prostaglandin F2a; Prostaglandin G2; Prostaglandin H2; Prostaglandin I2; Prostaglandin J2; Prostaglandin-c2; Thromboxane A2; Thromboxane B2; Uridine 5'-diphosphate; Uridine diphosphate glucuronic acid; Water; δ-12-Prostaglandin J2

## Summary
Ibuprofen is a very common NSAID drug used to treat pain and inflammation. This includes headaches, muscle pain and fever. It is sold under the brand name Advil or Motrin. Ibuprofen is typically ingested orally, although in the USA an intravenous version can be used. It inhibits cyclooxygenase (COX) non-selectively. This enzyme is responsible for the creation of prostaglandins, which allow pain to be felt. Inhibiting COX makes prostaglandin creation more sparse, thus resulting in less pain for the patient using ibuprofen. Arachdonic acid is converted into prostaglandin H2 by using cytosolic prostaglandin G/H synthase (COX). These enzymes are available as COX1 and COX2, and are encoded by PTGS1 (COX1) and PTGS2 (COX2). Ibuprofen may also inhibit fatty acid amide hydrolase (FAAH), which results in the activation of antinociceptive axis, which then metabolizes the endocannabinoid anandamide.

## References
PMID 8181472, PMID 8473346, PMID 1380156, PMID 2512924, PMID 1907252, PMID 1734857, PMID 15644426, PMID 17502342, PMID 15914676, PMID 10049739, PMID 14702039, PMID 11181494, PMID 3460094, PMID 3267210